EC 3.2.1.23: beta-galactosidase (BRENDA) (part 8 of 15)
Reaction: beta-D-galactopyranosyl-(1-4)-beta-D-galactopyranosyl-(1-6)-beta-D-galactopyranosyl-(1-3)-beta-D-galactopyranose + 3 H2O = 4 beta-D-galactopyranose

Coker, J.A.; Brenchley, J.E. Protein engineering of a cold-active beta-galactosidase from Arthrobacter sp. SB to increase lactose hydrolysis reveals new sites affecting low temperature activity (2006), Extremophiles, 10, 515-524.
Organisms: Arthrobacter sp., Arthrobacter sp. SB
Protein: gene bgaS encoding a cold-active enzyme [Arthrobacter sp., Arthrobacter sp. SB]
Natural substrates and products: lactose + H2O -> D-glucose + D-galactose [Arthrobacter sp., Arthrobacter sp. SB]
Substrates and products: 2-nitrophenyl beta-D-galactopyranoside + H2O -> 2-nitrophenol + beta-D-galactose [Arthrobacter sp., Arthrobacter sp. SB]; 4-nitrophenyl beta-D-galactopyranoside + H2O -> 4-nitrophenol + beta-D-galactose [Arthrobacter sp., Arthrobacter sp. SB]; 5-bromo-4-chloro-3-indolyl-beta-D-galactopyranoside + H2O -> 5-bromo-4-chloroindol + beta-D-galactose [Arthrobacter sp., Arthrobacter sp. SB]; substrate specificity of recombinant wild-type and mutant enzymes, overview [Arthrobacter sp., Arthrobacter sp. SB]
Metals and ions: Mg2+ (the enzyme requires metal ions, Mg2+ or Mn2+ can restore the enzyme activity of recombinant wild-type and mutant apoenzymes, but not Ca2+, Cu2+, and Na+, overview) [Arthrobacter sp.]; Mn2+ (the enzyme requires metal ions, Mg2+ or Mn2+ can restore the enzyme activity of recombinant wild-type and mutant apoenzymes, but not Ca2+, Cu2+, and Na+, overview) [Arthrobacter sp.]
Inhibitors (-): D-galactose (product inhibition) [Arthrobacter sp.]; lactose (substrate inhibition) [Arthrobacter sp.]
Ki: temperature dependence of inhibition kinetics of wild-type and mutant enzymes, overview [Arthrobacter sp.]
KM: temperature dependence of kinetics of wild-type and mutant enzymes, overview [Arthrobacter sp.]; 7.5 mM for lactose (15°C, recombinant mutant BgaS7, i.e. E229D/V405A) [Arthrobacter sp.]; 11.5 mM for lactose (15°C, recombinant wild-type BgaS) [Arthrobacter sp.]; 12.7 mM for lactose (15°C, recombinant mutant BgaS6, i.e.E229D/V405A/G803D) [Arthrobacter sp.]
kcat: 4.1 s-1 for lactose (15°C, recombinant mutant BgaS7, i.e. E229D/V405A) [Arthrobacter sp.]; 5.3 s-1 for lactose (15°C, recombinant wild-type BgaS) [Arthrobacter sp.]; 18.7 s-1 for lactose (15°C, recombinant mutant BgaS6, i.e.E229D/V405A/G803D) [Arthrobacter sp.]
Specific activity: substrate specificity of recombinant wild-type and mutant enzymes, overview [Arthrobacter sp.]
Variants: E229D (site-directed mutagenesis, enzyme BgaS7a, the mutant shows slightly increased activity compared to the wild-type enzyme) [Arthrobacter sp.]; E229D/G803D (site-directed mutagenesis, inactive mutant) [Arthrobacter sp.]; E229D/V405A (site-directed mutagenesis, enzyme BgaS7, the mutant shows similar thermal optima and thermostabilities as BgaS, but shows a 2.5fold increase in catalytic activity at 15°C and hydrolyzes 80% of lactose in skim milk in less than half the time of BgaS at 2.5°C) [Arthrobacter sp.]; E229D/V405A/G803D (site-directed mutagenesis, enzyme BgaS6, the mutant shows similar thermal optima and thermostabilities as BgaS, the mutant shows slightly increased activity compared to the wild-type enzyme) [Arthrobacter sp.]; G803D (site-directed mutagenesis, inactive mutant) [Arthrobacter sp.]; gene bgaS3 encoding a loss of function variant is subjected to random mutagenesis to restore activity and discover potential interactions important in cold activity [Arthrobacter sp.]; V405A (site-directed mutagenesis, enzyme BgaS7b, the mutant shows slightly increased activity compared to the wild-type enzyme) [Arthrobacter sp.]; V405A/G803D (site-directed mutagenesis, inactive mutant) [Arthrobacter sp.]
Subunits: tetramer (three-dimensional structure modeling of BgaS, homotetramer that forms a diamond shape with two axes: a long interface and an activating interface, overview) [Arthrobacter sp.]
Temperature optimum: 20 °C (assay at, cold-active enzyme) [Arthrobacter sp.]
Temperature range: 20 °C [Arthrobacter sp.]
Thermal stability: thermostability of recombinant wild-type and mutant enzymes, overview [Arthrobacter sp.]; 30 °C (BgaS, mutant BgaS7, and mutant BgaS6 loose all detectable activity after 75, 90, and 120 min, respectively) [Arthrobacter sp.]; 37 °C (10 min, inactivation) [Arthrobacter sp.]; 60 °C (10 min, inactivation) [Arthrobacter sp.]
Cloning: expression of His6-tagged BgaS enzyme and mutant variants in Escherichia coli strain MC1061 (DE3) [Arthrobacter sp.]
Names used: BgaS [Arthrobacter sp.]

Kim, Y.W.; Chen, H.; Kim, J.H.; Withers, S.G. Catalytic properties of a mutant beta-galactosidase from Xanthomonas manihotis engineered to synthesize galactosyl-thio-beta-1,3 and -beta-1,4-glycosides (2006), FEBS Lett., 580, 4377-4381.
Organisms: Xanthomonas phaseoli pv. manihotis
Reaction and mechanism: beta-D-galactopyranosyl-(1-4)-beta-D-galactopyranosyl-(1-6)-beta-D-galactopyranosyl-(1-3)-beta-D-galactopyranose + 3 H2O = 4 beta-D-galactopyranose (Glu184 acts as acid/base catalyst)
Substrates and products: 3,4-dinitrophenyl beta-D-galactopyranoside + H2O -> 3,4-dinitrophenol + beta-D-galactose; 4-nitrophenyl beta-D-galactopyranoside + H2O -> 4-nitrophenol + beta-D-galactose; the mutant E184A enzyme also acts as thioglycoligase, reaction mechanism, overview
KM: kinetics of the thioglycoligase activity of mutant E184A, overview; 0.00008 mM for 3,4-dinitrophenyl beta-D-galactopyranoside (pH 7.0, 30°C, mutant E184A, glycohydrolase activity); 0.002 mM for 4-nitrophenyl-beta-D-galactopyranoside (pH 7.0, 30°C, mutant E184A, glycohydrolase activity); 0.05 mM for 4-nitrophenyl-beta-D-galactopyranoside (pH 7.0, 30°C, wild-type enzyme, glycohydrolase activity)
kcat: 2.1 s-1 for 4-nitrophenyl-beta-D-galactopyranoside (pH 7.0, 30°C, mutant E184A, glycohydrolase activity); 2.6 s-1 for 3,4-dinitrophenyl beta-D-galactopyranoside (pH 7.0, 30°C, mutant E184A, glycohydrolase activity); 2140 s-1 for 4-nitrophenyl-beta-D-galactopyranoside (pH 7.0, 30°C, wild-type enzyme, glycohydrolase activity)
Variants: E184A (site-directed mutagenesis, the mutant functions as an efficient thioglycoligase, which synthesises thiogalactosides with linkages to the 3 and 4 positions of glucosides and galactosides in high yields, the mutant shows reduced galactohydrolase activity compared to the wild-type enzyme); E184Q (site-directed mutagenesis, the mutant does not function as a thioglycoligase, the mutant shows reduced galactohydrolase activity compared to the wild-type enzyme)
pH optimum: 7 (assay at)
Temperature optimum: 25 °C (thioglycoligase assay at); 30 °C (glycohydrolase assay at)
Cloning: expression of mutant enzymes in Escherichia coli
Purification: recombinant mutant enzymes from Escherichia coli by ammonium sulfate fractionation and hydrophobic interaction chromatography
Application: synthesis (enzyme mutant E184A is a valuable catalyst for the synthesis of metabolically stable analogues of the important glycosidic linkages to the 3 and 4 positions of glucosides and galactosides)
Names used: BgaX; the enzyme belongs to the glycosyl hydrolase family 35

Nguyen, T.H.; Splechtna, B.; Krasteva, S.; Kneifel, W.; Kulbe, K.D.; Divne, C.; Haltrich, D. Characterization and molecular cloning of a heterodimeric beta-galactosidase from the probiotic strain Lactobacillus acidophilus R22 (2007), FEMS Microbiol. Lett., 269, 136-144.
Organisms: Lactobacillus acidophilus, Lactobacillus acidophilus R22
Protein: lacL (A0SWS3), lacM (A0SWS4) (lacL (A0SWS3): large subunit, gene lacL; genes lacL and lacM encoding the two subunits of the enzyme; lacM (A0SWS4): small subunit, gene lacM; genes lacL and lacM encoding the two subunits of the enzyme) [Lactobacillus acidophilus, Lactobacillus acidophilus R22]
Substrates and products: 2-nitrophenyl beta-D-galactopyranoside + H2O -> 2-nitrophenol + beta-D-galactose [Lactobacillus acidophilus, Lactobacillus acidophilus R22]; lactose + H2O -> D-glucose + D-galactose [Lactobacillus acidophilus, Lactobacillus acidophilus R22]; the enzyme performs the synthesis of prebiotic galacto-oligosaccharides from lactose with the maximum yield of 38.5% of total sugars at about 75% lactose conversion, overview [Lactobacillus acidophilus, Lactobacillus acidophilus R22]
Metals and ions: Mg2+ (activates 21-28% at 1-10 mM) [Lactobacillus acidophilus]
Inhibitors (-): 2-nitrophenyl-beta-D-galactopyranoside (substrate inhibition at high concentrations; substrate inhibition at high concentrations) [Lactobacillus acidophilus]; Ca2+ (45% inhibition at 10 mM; 45% inhibition at 10 mM) [Lactobacillus acidophilus]; Cu2+ (complete inhibition at 10 mM; complete inhibition at 10 mM) [Lactobacillus acidophilus]; Mn2+ (complete inhibition at 10 mM; complete inhibition at 10 mM) [Lactobacillus acidophilus]; Zn2+ (complete inhibition at 10 mM; complete inhibition at 10 mM) [Lactobacillus acidophilus]
Ki: 37.1 mM for 2-nitrophenyl-beta-D-galactopyranoside (pH 6.5, 30°C) [Lactobacillus acidophilus]
KM: 0.73 mM for 2-nitrophenyl-beta-D-galactopyranoside (pH 6.5, 30°C) [Lactobacillus acidophilus]; 4.04 mM for lactose (pH 6.5, 30°C) [Lactobacillus acidophilus]
Subunits: dimer (1 * 35000 + 1 * 72000, SDS-PAGE) [Lactobacillus acidophilus]
Molecular weight: 35000 Da (1 * 35000 + 1 * 72000, SDS-PAGE) [Lactobacillus acidophilus]; 72000 Da (1 * 35000 + 1 * 72000, SDS-PAGE) [Lactobacillus acidophilus]; 105000 Da (native PAGE) [Lactobacillus acidophilus]
pH optimum: 6.5-6.8 [Lactobacillus acidophilus]
Temperature optimum: 55 °C [Lactobacillus acidophilus]
Stability: Mg2+ is required for enzyme stability [Lactobacillus acidophilus]
Storage: 22°C, purified enzyme, half-life is 180 h [Lactobacillus acidophilus]; 37°C, purified enzyme, half-life is 120 h [Lactobacillus acidophilus]; 45°C, purified enzyme, half-life is 24 h [Lactobacillus acidophilus]; 4°C, purified enzyme, completely stable for 30 days, 90% remaining activity after 45 days, [Lactobacillus acidophilus]
Cloning: gene lacL encoding the large subunits of the enzyme, DNA and amino acid sequence determinatin and anaylsis [Lactobacillus acidophilus]; gene lacM encoding the small subunits of the enzyme, DNA and amino acid sequence determinatin and anaylsis [Lactobacillus acidophilus]
Purification: native enzyme 28fold to homogeneity by ammonium sulfate fractionation, and hydrophobic interaction and 4-aminobenzyl thiogalactoside affinity chromatography [Lactobacillus acidophilus]

Lim, S.; Kim, G.; Yi, S.; Lee, B.H. Characteristics of a Bifidobacterium longum LL04 beta-galactosidase (recombinant) produced in Escherichia coli (2006), Food Sci. Biotechnol., 15, 908-913.
Organisms: Bifidobacterium longum, Bifidobacterium longum LL04
Substrates and products: 2-nitrophenyl beta-D-galactopyranoside + H2O -> 2-nitrophenol + beta-D-galactose [Bifidobacterium longum, Bifidobacterium longum LL04]
Metals and ions: K+ (activates) [Bifidobacterium longum]; Na+ (activates) [Bifidobacterium longum]
Inhibitors (-): strong inhibition by most divalent metal ions [Bifidobacterium longum]
KM: 0.51 mM for 2-nitrophenyl-beta-D-galactopyranoside (pH 7.0, 50°C) [Bifidobacterium longum]; 0.72 mM for 2-nitrophenyl-beta-D-galactopyranoside (pH 7.0, 37°C) [Bifidobacterium longum]
pH optimum: 7-8 [Bifidobacterium longum]
Temperature optimum: 50 °C [Bifidobacterium longum]
pH stability: 5-9 (purified recombinant enzyme, stable) [Bifidobacterium longum]
Thermal stability: 40 °C (purified recombinant enzyme, over 60 min, pH 7.0, stable) [Bifidobacterium longum]
Cloning: expression in Escherichia coli [Bifidobacterium longum]
Purification: recombinant enzyme from Escherichia coli partially by ammonium sulfate fractionation and anion exchange chromatography [Bifidobacterium longum]

Haider, T.; Husain, Q. Calcium alginate entrapped preparations of Aspergillus oryzae beta galactosidase: its stability and applications in the hydrolysis of lactose (2007), Int. J. Biol. Macromol., 41, 72-80.
Organisms: Aspergillus oryzae
Substrates and products: 2-nitrophenyl beta-D-galactopyranoside + H2O -> 2-nitrophenol + beta-D-galactose; lactose + H2O -> D-glucose + D-galactose
Inhibitors (-): CaCl2 (inhibits at 5%, the netrapped complexed enzyme is less sensitive, overview); D-galactose (product inhibition); Urea (the soluble enzyme looses almost its complete activity after 2 h exposure with 4.0 M urea at 37°C, while the immobilization provides more stability against the denaturation induced by urea, overview)
Specific activity: activities of free and entrapped cross-linked enzyme, overview
Source tissue: commercial preparation
Variants: cross-linking of the enzyme with concanavalin A as insoluble complex using glutaraldehyde, and entrappment into calcium alginate beads, the entrapped complex cross-linking enhances the enzyme stability during activity and storage, method development, overview
pH optimum: 4.6 (assay at)
Temperature optimum: 37 °C (assay at)
pH stability: 3 (entrapped cross-linked enzyme in complex with concanavalin A: 81% remaining activity, free enzyme: 49% remaining activity); 8.5 (entrapped cross-linked enzyme in complex with concanavalin A: 21% remaining activity, free enzyme: 7% remaining activity)
Thermal stability: 60 °C (entrapped cross-linked enzyme in complex with concanavalin A: 49% remaining activity after 6 h, free enzyme: 3% remaining activity after 5 h); 80 °C (entrapped cross-linked enzyme in complex with concanavalin A: 63% remaining activity, free enzyme: 2% remaining activity)
Storage: entrapped crosslinked concanavalin A-beta galactosidase complex retains 95% activity after sevenfold repeated use, and 93% of its original activity after 2 months storage at 4°C
Names used: beta galactosidase

Otieno, D.O.; Shah, N.P. Endogenous beta-glucosidase and beta-galactosidase activities from selected probiotic micro-organisms and their role in isoflavone biotransformation in soymilk (2007), J. Appl. Microbiol., 103, 910-917.
Organisms: Bifidobacterium animalis, Lacticaseibacillus casei, Lacticaseibacillus casei 2607, Lactobacillus acidophilus
Protein: ssp. lactis, strain Bb12 [Bifidobacterium animalis]; strain ATCC 4461 [Lactobacillus acidophilus]
Substrates and products: 2-nitrophenyl beta-D-galactopyranoside + H2O -> 2-nitrophenol + beta-D-galactose [Lacticaseibacillus casei, Lactobacillus acidophilus, Bifidobacterium animalis, Lacticaseibacillus casei 2607]
Specific activity: detection of enzyme activity and concentration of isoflavone aglycones during fermentation of soymilk, overview [Lacticaseibacillus casei, Lactobacillus acidophilus, Bifidobacterium animalis]
Source tissue: organism in soymilk [Lacticaseibacillus casei, Lactobacillus acidophilus, Bifidobacterium animalis]
pH optimum: 6.7 (in vivo fermentation pH) [Lacticaseibacillus casei, Lactobacillus acidophilus, Bifidobacterium animalis]; 6.8 (assay at) [Lacticaseibacillus casei, Lactobacillus acidophilus, Bifidobacterium animalis]
Temperature optimum: 37 °C (in vivo fermentation temperature and assay at) [Lacticaseibacillus casei, Lactobacillus acidophilus, Bifidobacterium animalis]
Application: nutrition (the enzyme is important in hydrolysis of the predominant isoflavone glycosides into isoflavone aglycones in order to improve biological activity of soymilk, overview) [Lacticaseibacillus casei, Lactobacillus acidophilus, Bifidobacterium animalis]

Ornelas, A.P.; Silveira, W.B.; Sampaio, F.C.; Passos, F.M. The activity of beta-galactosidase and lactose metabolism in Kluyveromyces lactis cultured in cheese whey as a function of growth rate (2007), J. Appl. Microbiol., 104, 1008-1013.
Organisms: Kluyveromyces lactis
Natural substrates and products: lactose + H2O -> beta-D-glucose + beta-D-galactose (the enzyme is involved in the lactose metabolism of the organism, overview)
Substrates and products: 2-nitrophenyl beta-D-galactopyranoside + H2O -> 2-nitrophenol + beta-D-galactose; lactose + H2O -> beta-D-glucose + beta-D-galactose
Activators (+): lactose slightly induces the enzyme in vivo
Specific activity: in vivo activity of cultures from cheese whey
Source tissue: culture from cheese whey permeate on both batch and continuous mode
pH optimum: 7 (assay at)
Temperature optimum: 25 °C (assay at)

Moracci, M.; La Volpe, A.; Pulitzer, J.F.; Rossi, M.; Ciaramella, M. Expression of the thermostable beta-galactosidase gene from the archaebacterium Sulfolobus solfataricus in Saccharomyces cerevisiae and characterization of a new inducible promoter for heterologous expression. (1992), J. Bacteriol., 174, 873-882.
Organisms: Saccharolobus solfataricus
Protein: gene lacS
Substrates and products: 2-nitrophenyl beta-D-galactopyranoside + H2O -> 2-nitrophenol + beta-D-galactose; 5-bromo-4-chloro-3-indolyl-beta-D-galactopyranoside + H2O -> 5-bromo-4-chloro-indol + beta-D-galactose
Specific activity: 0.72 µmol/min/mg (partially purified enzyme, 37°C); 16 µmol/min/mg (partially purified enzyme, 75°C)
Temperature optimum: 90 °C (above)
Thermal stability: 75 °C (partially purified enzyme, 2 h, completely stable)
Cloning: gene lacS, expression in Saccharomyces cerevisiae strain ScKY117 using a galactose-inducible promoter, the strong, heat-inducible upstream activating RcC9 sequence of the yeast genes GAL1 and GAL10, originally isolated from Caenorhabditis elegans, transcription of the lacS gene under the control of this sequence is rapidly and efficiently induced by heat shock, the recombinant enzyme is identical in molecular mass, thermostability, and thermophilicity to the native enzyme, heat induction by growth at 39°C for 45 min, overview
Purification: recombinant soluble enzyme partially from Saccharomyces cerevisiae by heat treatment at 75°C for 30 min, and ultrafiltration

Shaw, G.C.; Kao, H.S.; Chiou, C.Y. Cloning, expression, and catabolite repression of a gene encoding beta-galactosidase of Bacillus megaterium ATCC 14581 (1998), J. Bacteriol., 180, 4734-4738.
Organisms: Priestia megaterium
Protein: mbgA (O85167) (strain ATCC 14581, gene mbgA)
Activators (+): the enzyme expression is highly induced by lactose but not by isopropyl-beta-D-thiogalactopyranoside, IPTG
Inhibitors (-): the enzyme is subject to catabolite repression by D-glucose
Variants: disruption of gene mbgA in the bacterial chromosome results in loss of lactose-inducible beta-galactosidase production, base substitutions within two partially overlapping catabolite-responsive elements CRE-I and/or CRE-II cause partial relief from catabolite repression
Subunits: x * 118088, sequence calculation
Molecular weight: 118088 Da (x * 118088, sequence calculation)
Cloning: gene mbgA, DNA and amino acid sequence determination and anaylsis, genetic organization, a 27-bp inverted repeat overlaps the mbgA promoter sequence, and is a target for catabolite repressors, expression in Escherichia coli strain JM109

Rohlfing, S.R.; Crawford, I.P. Partial purification and physical properties of Bacillus megaterium beta-galactosidase (1966), J. Bacteriol., 92, 1258-1259.
Organisms: Priestia megaterium, Priestia megaterium WRU 370
Substrates and products: 2-nitrophenyl beta-D-galactopyranoside + H2O -> 2-nitrophenol + beta-D-galactose [Priestia megaterium, Priestia megaterium WRU 370]
Activators (+): D-glucose (stimulates the enzyme with substrate 2-nitrophenyl-beta-D-galactopyranoside) [Priestia megaterium]
Molecular weight: 150000 Da (gel filtration) [Priestia megaterium]
Purification: native enzyme by ion exchange chromatography and gel filtration to homogeneity [Priestia megaterium]

Todorova-Balvay, D.; Stoilova, I.; Gargova, S.; Vijayalakshmi, M.A. An efficient two step purification and molecular characterization of beta-galactosidases from Aspergillus oryzae (2006), J. Mol. Recognit., 19, 299-304.
Organisms: Aspergillus oryzae
Protein: wild-type strains H26 and H-10-7, mutant strain H26-10-7
Natural substrates and products: lactose + H2O -> D-glucose + D-galactose
Substrates and products: 2-nitrophenyl beta-D-galactopyranoside + H2O -> 2-nitrophenol + beta-D-galactose; lactose + H2O -> D-glucose + D-galactose (from milk and milk whey)
Specific activity: 40.2 µmol/min/mg (purified enzyme from wild-type strain H26); 191.6 µmol/min/mg (purified enzyme from mutant strain H26-10-7)
Localisation: extracellular
Variants: construction of a mutant strain H26-10-7 from parental wild-type strains H26 and H-10-7, the enzyme from mutant strain H26-10-7 shows a 5fold increased activity and enhanced thermostability compared to the wild-type strain enzyme, overview
Molecular weight: 113000 Da (gel filtration)
pH optimum: 3.6-4.8 (assay at)
Temperature optimum: 30 °C (assay at)
Thermal stability: 60 °C (10 min, 88% remaining activity of the mutant enzyme, 21% of the wild-type enzyme); 75 °C (10 min, 32% remaining activity of the mutant enzyme, inactivation of the wild-type enzyme); 90 °C (10 min, 10% remaining activity of the mutant enzyme, inactivation of the wild-type enzyme)
Purification: enzyme from mutant strain H26-10-7 and from wild-type strain H26, 15.3fold and 12.8fold, respectively, by metal affinity chromatography and gel filtration
Application: industry (beta-galactosidases are important industrial enzymes used for the hydrolysis of lactose from milk and milk whey, preparation of the improved mutant strain H26-10-7, overview)
Names used: lactase

Honda, H.; Kataoka, F.; Nagaoka, S.; Kawai, Y.; Kitazawa, H.; Itoh, H.; Kimura, K.; Taketomo, N.; Yamazaki, Y.; Tateno, Y.; Saito, T. beta-Galactosidase, phospho-beta-galactosidase and phospho-beta-glucosidase activities in Lactobacilli strains isolated from human faeces (2007), Lett. Appl. Microbiol., 45, 461-466.
Organisms: Lacticaseibacillus casei, Limosilactobacillus mucosae, Lactiplantibacillus plantarum, Lactobacillus crispatus, Lactobacillus johnsonii, Ligilactobacillus salivarius, Limosilactobacillus fermentum, Lactobacillus acidophilus, Lactobacillus amylovorus, Limosilactobacillus oris, Lactobacillus delbrueckii, Lactobacillus delbrueckii subsp. lactis, Limosilactobacillus reuteri, Limosilactobacillus reuteri MEP181R88, Limosilactobacillus vaginalis, Limosilactobacillus vaginalis MEP181R91, no activity in Lactobacillus gasseri, Lactobacillus johnsonii JCM 2122, Lactobacillus acidophilus JCM 1132T
Protein: several strains, isolated form human faeces [Lacticaseibacillus casei, Limosilactobacillus mucosae]; two strains, isolated form human faeces [Lactiplantibacillus plantarum, Lactobacillus crispatus, Lactobacillus johnsonii, Ligilactobacillus salivarius, Limosilactobacillus fermentum]; two strains isolated form human faeces [Lactobacillus acidophilus]; three strains, isolated form human faeces [Lactobacillus amylovorus, Limosilactobacillus oris]; ssp. bulgaricus, strain NIAI B-6, isolated form human faeces [Lactobacillus delbrueckii]; ssp. lactis, two strains, isolated form human faeces [Lactobacillus delbrueckii subsp. lactis]; isolated form human faeces [Limosilactobacillus reuteri, Limosilactobacillus reuteri MEP181R88, Limosilactobacillus vaginalis, Limosilactobacillus vaginalis MEP181R91]
Natural substrates and products: lactose + H2O -> D-glucose + D-galactose (the enzyme is involved in lactose fermentation in the colon playing a central role in lactose intolerance in humans) [Lactiplantibacillus plantarum, Lacticaseibacillus casei, Lactobacillus delbrueckii, Limosilactobacillus fermentum, Lactobacillus delbrueckii subsp. lactis, Lactobacillus acidophilus, Limosilactobacillus reuteri, Lactobacillus johnsonii, Lactobacillus crispatus, Ligilactobacillus salivarius, Lactobacillus amylovorus, Limosilactobacillus mucosae, Limosilactobacillus oris, Limosilactobacillus vaginalis, Lactobacillus johnsonii JCM 2122, Limosilactobacillus vaginalis MEP181R91, Limosilactobacillus reuteri MEP181R88, Lactobacillus acidophilus JCM 1132T]
Substrates and products: lactose + H2O -> D-glucose + D-galactose [Lactiplantibacillus plantarum, Lacticaseibacillus casei, Lactobacillus delbrueckii, Limosilactobacillus fermentum, Lactobacillus delbrueckii subsp. lactis, Lactobacillus acidophilus, Limosilactobacillus reuteri, Lactobacillus johnsonii, Lactobacillus crispatus, Ligilactobacillus salivarius, Lactobacillus amylovorus, Limosilactobacillus mucosae, Limosilactobacillus oris, Limosilactobacillus vaginalis, Lactobacillus johnsonii JCM 2122, Limosilactobacillus vaginalis MEP181R91, Limosilactobacillus reuteri MEP181R88, Lactobacillus acidophilus JCM 1132T]
Names used: beta-gal [Lactiplantibacillus plantarum, Lacticaseibacillus casei, Lactobacillus delbrueckii, Limosilactobacillus fermentum, Lactobacillus delbrueckii subsp. lactis, Lactobacillus acidophilus, Limosilactobacillus reuteri, Lactobacillus johnsonii, Lactobacillus crispatus, Ligilactobacillus salivarius, Lactobacillus amylovorus, Limosilactobacillus mucosae, Limosilactobacillus oris, Limosilactobacillus vaginalis]

Rodriguez, A.P.; Leiro, R.F.; Trillo, M.C.; Cerdan, M.E.; Siso, M.I.; Becerra, M. Secretion and properties of a hybrid Kluyveromyces lactis-Aspergillus niger beta-galactosidase (2006), Microb. Cell Fact., 5, 41.
Organisms: Aspergillus niger, Kluyveromyces lactis, Kluyveromyces lactis MW 190-9B
Reaction and mechanism: beta-D-galactopyranosyl-(1-4)-beta-D-galactopyranosyl-(1-6)-beta-D-galactopyranosyl-(1-3)-beta-D-galactopyranose + 3 H2O = 4 beta-D-galactopyranose (the conserved residues E482, M522, Y523 and E551 are important in catalysis) [Kluyveromyces lactis]
Natural substrates and products: lactose + H2O -> D-glucose + D-galactose [Aspergillus niger, Kluyveromyces lactis, Kluyveromyces lactis MW 190-9B]
Substrates and products: 2-nitrophenyl beta-D-galactopyranoside + H2O -> 2-nitrophenol + beta-D-galactose [Aspergillus niger, Kluyveromyces lactis, Kluyveromyces lactis MW 190-9B]
Metals and ions: Mg2+ (activation of both the wild-type Kluyveromyces lactis enzyme and the recombinant hybrid enzyme) [Kluyveromyces lactis]; Mg2+ (activation of the recombinant hybrid enzyme) [Aspergillus niger]; Mn2+ (activates the recombinant hybrid enzyme) [Aspergillus niger]; Mn2+ (activates the recombinant hybrid enzyme, but inhibits the wild-type Kluyveromyces lactis enzyme) [Kluyveromyces lactis]; Ni2+ (activates the recombinant hybrid enzyme) [Aspergillus niger]; Ni2+ (activates the recombinant hybrid enzyme, but inhibits the wild-type Kluyveromyces lactis enzyme) [Kluyveromyces lactis]; Zn2+ (slightly activates the wild-type Kluyveromyces lactis enzyme, but slightly inhibits the recombinant hybrid enzyme) [Kluyveromyces lactis]
Inhibitors (-): Ca2+ (slight inhibition of both the wild-type Kluyveromyces lactis enzyme and the recombinant hybrid enzyme) [Kluyveromyces lactis]; Mn2+ (activates the recombinant hybrid enzyme, but inhibits the wild-type Kluyveromyces lactis enzyme) [Kluyveromyces lactis]; Ni2+ (activates the recombinant hybrid enzyme, but inhibits the wild-type Kluyveromyces lactis enzyme) [Kluyveromyces lactis]; Zn2+ (slightly inhibits the recombinant hybrid enzyme) [Aspergillus niger]; Zn2+ (slightly activates the wild-type Kluyveromyces lactis enzyme, but slightly inhibits the recombinant hybrid enzyme) [Kluyveromyces lactis]
KM: kinetics [Aspergillus niger, Kluyveromyces lactis]; 0.8 mM for 2-nitrophenyl-beta-D-galactopyranoside (pH 6.5, 40°C, recombinant hybrid enzyme) [Aspergillus niger, Kluyveromyces lactis]; 1.5 mM for 2-nitrophenyl-beta-D-galactopyranoside (pH 6.5, 40°C, wild-type enzyme) [Kluyveromyces lactis]; 8.7 mM for lactose (pH 6.5, 40°C, recombinant hybrid enzyme) [Aspergillus niger, Kluyveromyces lactis]; 21 mM for lactose (pH 6.5, 40°C, wild-type enzyme) [Kluyveromyces lactis]
Localisation: extracellular [Aspergillus niger]; intracellular [Kluyveromyces lactis]
Source tissue: kinetics of growth and secretion [Aspergillus niger]; liquid batch cultures, kinetics of growth and secretion [Kluyveromyces lactis]
Variants: construction of a hybrid mutant enzyme exchanging domains from Kluyveromyces lactis and Aspergillus niger enzymes, addition of a secretory signal in the N-terminus of the recombinant protein, enzyme optimization for industrial productions by fusion with extracellular and more stable enzyme from Aspergillus niger, overview, kinetics of growth and secretion [Kluyveromyces lactis]; construction of a hybrid mutant enzyme exchanging domains from Kluyveromyces lactis and Aspergillus niger enzymes, addition of a secretory signal in the N-terminus of the recombinant protein, Kluyveromyces lactis enzyme optimization for industrial productions by fusion with extracellular and more stable enzyme from Aspergillus niger, overview, kinetics of growth and secretion [Aspergillus niger]
Subunits: tertiary structure of the beta-galactosidase of Kluyveromyces lactis and the recombinant hybrid enzyme, protein structure homology-modelling, overview [Kluyveromyces lactis]; tertiary structure of the recombinant hybrid enzyme, protein structure homology-modelling, overview [Aspergillus niger]
pH optimum: 6.5 (recombinant mutant hybrid enzyme) [Aspergillus niger, Kluyveromyces lactis]; 7 (wild-type enzyme) [Kluyveromyces lactis]
Temperature optimum: 35 °C (wild-type enzyme) [Kluyveromyces lactis]; 40 °C (recombinant mutant hybrid enzyme) [Aspergillus niger, Kluyveromyces lactis]
Thermal stability: 30 °C (30 min, recombinant hybrid enzyme, stable) [Aspergillus niger]; 30 °C (30 min, recombinant hybrid enzyme, stable, the wild-type enzyme loses 45% activity within 60 min) [Kluyveromyces lactis]; 40 °C (15 min, recombinant hybrid enzyme, stable) [Aspergillus niger]; 40 °C (15 min, recombinant hybrid enzyme, stable, the wild-type enzyme loses 10% activity within 10 min) [Kluyveromyces lactis]; 50 °C (15 min, recombinant hybrid enzyme, loss of 40% activity) [Aspergillus niger]; 50 °C (15 min, recombinant hybrid enzyme, loss of 40% activity, the wild-type enzyme loses 60% activity) [Kluyveromyces lactis]
Cloning: expression of wild-type and recombinant hybrid mutant enzymes in Escherichia coli strain DH5alpha [Aspergillus niger, Kluyveromyces lactis]
Application: industry (the beta-galactosidase from Kluyveromyces lactis is a protein of outstanding biotechnological interest in the food industry and milk whey reutilization, optimization of extraction and downstream processing of the intracellular enzyme for reduction of costs in industrial production by genetic modification, overview) [Kluyveromyces lactis]

Schleper, C.; R๖der, R.; Singer, T.; Zillig, W. An insertion element of the extremely thermophilic archaeon Sulfolobus solfataricus transposes into the endogenous beta-galactosidase gene (1994), Mol. Gen. Genet., 243, 91-96.
Organisms: Saccharolobus solfataricus
Protein: gene lacS
Substrates and products: 5-bromo-4-chloro-3-indolyl-beta-D-galactopyranoside + H2O -> 5-bromo-4-chloro-indol + beta-D-galactose
Variants: isolation of three phenotypically stable mutants by screening on activity against 5-bromo-4-chloro-3-indolyl-beta-D-galactopyranoside, isolation of the insertion sequence ISC1217 from the mutant enzymes, ISC1217 contains terminal inverted repeats and is flanked by a direct repeat of 6 bp, overview
Cloning: gene lacS, DNA and amino acid sequence determination and analysis, expression in Escherichia coli
Names used: beta-gal

Little, S.; Cartwright, P.; Campbell, C.; Prenneta, A.; McChesney, J.; Mountain, A.; Robinson, M. Nucleotide sequence of a thermostable beta-galactosidase from Sulfolobus solfataricus (1989), Nucleic Acids Res., 17, 7980.
Organisms: Saccharolobus solfataricus
Protein: formerly Calderiella acidophila, strain DSM1616
Cloning: DNA and amino acid sequence determination and analysis, expression in Escherichia coli, enzyme activity is only detected when translation is initiated at the ATG at position 118

de Alcantara, P.H.; Martim, L.; Silva, C.O.; Dietrich, S.M.; Buckeridge, M.S. Purification of a beta-galactosidase from cotyledons of Hymenaea courbaril L. (Leguminosae). Enzyme properties and biological function (2006), Plant Physiol. Biochem., 44, 619-627.
Organisms: Hymenaea courbaril
Protein: a legume tree from the Neotropical region of the world
Natural substrates and products: xyloglucan oligosaccharides + H2O -> ? (the enzyme hcbetagal is involved in storage xyloglucan mobilisation during seedling development, hcbetagal might be one of the biochemical control points in xyloglucan catabolism in vivo)
Substrates and products: 2-nitrophenyl beta-D-galactopyranoside + H2O -> 2-nitrophenol + beta-D-galactose (low activity); 4-nitrophenyl beta-D-galactopyranoside + H2O -> 4-nitrophenol + beta-D-galactose; 4-nitrophenyl beta-D-glucopyranoside + H2O -> 4-nitrophenol + beta-D-glucose (low activity); lactose + H2O -> D-glucose + D-galactose; no activity with xylose- or mannose-containing substrates; xyloglucan oligosaccharides + H2O -> ? (the enzyme hcbetagal is specific for xyloglucan oligosaccharides, but does not attack the polymer)
Inhibitors (-): D-galactose (competitive product inhibition)
Ki: 3.7 mM for D-galactose (pH 3.0-4.0, 30°C)
Specific activity: 0.581 µmol/min/mg (purified enzyme)
Source tissue: cotyledon (of developing seedlings); flower; fruit (ripening); leaf; seedling
Subunits: x * 52000-62000
pH optimum: 3-4
Temperature optimum: 50 °C
Purification: native xyloglucan-specific enzyme 13.5fold from cotyledon of developing seedlings by ammonium sulfate fractionation, anion exchange chromatography, and gel filtration
Names used: hcbetagal; XG-specific beta-galactosidase